DNA2: pathway-derived functional interactions
Reactome functional interaction network. Organism: Homo sapiens.

DNA2 acts on [catalysis] TP53.
DNA2 is acted on by [catalysis, same complex, shared input] BLM, RMI1, RMI2, TOP3A.
DNA2 is acted on by [catalysis] EME1, ERCC1, ERCC4, GEN1, MUS81, RTEL1, SLX1A, SLX4, SPIDR.
DNA2 is functionally linked, without direction, to [same complex, same reaction, shared input] FIGNL1, FIRRM.
DNA2 is functionally linked, without direction, to [same complex, shared input] ACD, ATM, ATR, ATRIP, BARD1, BRCA1, BRCA2, BRIP1, CHEK1, CLSPN, HUS1, KAT5, MRE11, NBN, PALB2, PCNA, POLA1, POLA2, POLD1, POLD2, POLD3, POLD4, POT1, PRIM1, PRIM2, RAD1, RAD17, RAD50, RAD51, RAD51AP1, RAD51B, RAD51C, RAD51D, RAD52, RAD9A, RAD9B, RBBP8, RFC2, RFC3, RFC4, RFC5, RHNO1, RPA1, RPA2, RPA3, SEM1, TERF1, TERF2, TERF2IP, TIMELESS, TINF2, TIPIN, TOPBP1, WRN, XRCC2, XRCC3.
DNA2 is functionally linked, without direction, to [shared input] EXO1.